Organism: Acinetobacter baumannii (strain ATCC 17978 / DSM 105126 / CIP 53.77 / LMG 1025 / NCDC KC755 / 5377)

Sub-pathway: L-glutamate and succinate from L-arginine
Step 2 of 5: N-succinylarginine dihydrolase, gene astB (A1S_3129), UniProt A3M9D2, EC 3.5.3.23
  N(2)-succinyl-L-arginine + 2 H2O + 2 H(+) = N(2)-succinyl-L-ornithine + 2 NH4(+) + CO2 [RHEA:19533]
  Evidence for the pathway: by sequence model
Step 5 of 5: Succinylglutamate desuccinylase, gene astE (A1S_3128), UniProt A3M9D1, EC 3.5.1.96
  N-succinyl-L-glutamate + H2O = L-glutamate + succinate [RHEA:15169]
  Cofactors: Zn(2+)
  Evidence for the pathway: by sequence model

Pathway: L-arginine degradation via AST pathway (amino-acid degradation) in Acinetobacter baumannii (strain ATCC 17978 / DSM 105126 / CIP 53.77 / LMG 1025 / NCDC KC755 / 5377).
